Ortholog: benzoate membrane transport protein
KEGG ortholog K05782
Symbol: benE

Functional classification
KEGG Orthology (KO) > Brite Hierarchies > Protein families: signaling and cellular processes > Transporters
Transporters > Other transporters > Electrochemical potential-driven transporters

Genes in model organisms
Escherichia coli K-12 MG1655: ydcO
Pseudomonas aeruginosa PAO1: PA1651

Cross-references
COG: COG3135
GO: 0042925
TC: 2.A.46.1

References
Choudhary A et al. Benzoate transport in Pseudomonas putida CSV86. FEMS Microbiol Lett 364:3861963 (2017) doi:10.1093/femsle/fnx118
